Possible Homo sapiens genes, matched automatically to the figure's text: PCNA, EXO1, POLE

Caption: After mispair recognition by Msh2-Msh6 (or Msh2-Msh3) and recruitment of Mlh1-Pms1, a repair can be initiated by several pathways. In the well-understood Exo1-dependent pathway, recruitment of Exo1 by Msh2-Msh6 and/or Mlh1-Pms1 allows for 5’–>3’ resection of the nicked strand past the mispair to generate a gap. In the Rad27-dependent pathway, strand-displacement synthesis from a nick by DNA polymerase δ and 5’ flap cleavage by Rad27 is coordinated by Msh2-Msh6, likely through shared interactions with PCNA. In both of these pathways, the nicks could be pre-existing or could be made by the Mlh1-Pms1 endonuclease. The less well-understood Exo1-independent and Rad27-independent pathways are hypersensitive to reduced activation of the Mlh1-Pms1 endonuclease, suggesting a role for additional rounds of nicking by Mlh1-Pms1. Additional nicking could generate a gap, equivalent to the Exo1-dependent pathway, or small fragments that can readily be displaced by the strand-displacement synthesis in the absence of Rad27.
Paper: Rad27 and Exo1 function in different excision pathways for mismatch repair in Saccharomyces cerevisiae. Felipe A. Calil, et al. Nat Commun. 2021;12:5568. PMC8458276, F6
Pathway figure: Different MMR excision-resynthesis pathways
